# HOXD1 (homeobox D1)

Organism: Homo sapiens
Source: CollecTRI2
Regulator class: DNA-binding transcription factor
Content: signed links from curated resources and from text mining of abstracts (ExTRI2); counts in brackets are statements of an increase or a decrease

Activated targets (1):
- ITGB1 (integrin subunit beta 1): ExTRI2, TRRUST, SIGNOR (3 up, 0 down); PMID 21501586

Repressed targets (1):
- FTO (FTO alpha-ketoglutarate dependent dioxygenase): ExTRI2 (1 up, 1 down); PMID 37655555

Targets with no sign in the literature, given a positive sign by the database's default rules (1):
- MOG (myelin oligodendrocyte glycoprotein): ExTRI2; PMID 17554625
